# carboxymethylcellulase
EC 3.2.1.203
Class: Hydrolases > Glycosylases > Glycosidases, i.e. enzymes that hydrolyse O- and S-glycosyl compounds
Systematic name: 4-beta-D-(carboxymethyl)glucan 4-(carboxymethyl)glucanohydrolase
Also called: CMCase

[Reaction]
- Endohydrolysis of (1->4)-beta-D-glucosidic linkages in (carboxymethyl)cellulose.

[Comment]
- The enzyme from the acidophilic bacterium Alicyclobacillus acidocaldarius is an endo-cleaving hydrolase that cleaves beta(1->4)-linked residues. However, it is specific for (carboxymethyl)cellulose and does not act on cellulosic substrates such as avicel.

[History]
- EC 3.2.1.203 created 2017

[References]
- Morana A et al. A novel thermoacidophilic cellulase from Alicyclobacillus acidocaldarius. Protein Pept Lett 15:1017-21 (2008) PMID:18991780
